Organism: Homo sapiens

Regulation collected from pathway and interaction resources:
- EZH2 (Histone-lysine N-methyltransferase EZH2) represses transcription of [this gene product] [TransmiR; PMID 27831649]
- SOX4 (Transcription factor SOX-4) represses transcription of [this gene product] [TransmiR; PMID 27831649]

Target: hsa-miR-129-3p
Identifier: MIMAT0004605